MNXR196255: L-arginine,2-oxoglutarate:oxygen oxidoreductase (succinate-forming)

Reaction: 2-oxoglutarate + O2 + L-arginine = L-hydroxyarginine + CO2 + H(+) + succinate
Mass and charge balanced.
Compounds:
- 2-oxoglutarate (MNXM1368744; chebi:16810), C5H4O5, charge -2, SMILES O=C([O-])CCC(=O)C(=O)[O-]
- O2 (MNXM735438; chebi:15379), O2, charge 0, SMILES O=O
- L-arginine (MNXM739527; chebi:32682), C6H15N4O2, charge 1, SMILES NC(=[NH2+])NCCC[C@H]([NH3+])C(=O)[O-]
- L-hydroxyarginine (MNXM1371097; seedM:cpd23915), C6H14N4O3, charge 0, SMILES NC(N=O)NCCC[C@H]([NH3+])C(=O)[O-]
- CO2 (MNXM13; chebi:16526), CO2, charge 0, SMILES O=C=O
- H(+) (MNXM1; mnx:PROTON), H, charge 1, SMILES [H+]
- succinate (MNXM25; chebi:30031), C4H4O4, charge -2, SMILES O=C([O-])CCC(=O)[O-]

The same reaction in each source database:
- ModelSEED rxn22981 (L-arginine,2-oxoglutarate:oxygen oxidoreductase (succinate-forming); 2-oxoglutarate/L-arginine monooxygenase/decarboxylase (succinate-forming); EFE; RXN-12537.c; ethylene-forming enzyme): O2 + 2-Oxoglutarate + L-Arginine = CO2 + Succinate + L-hydroxyarginine
